Pathway: L-isoleucine biosynthesis
Organism: Staphylococcus aureus (strain bovine RF122 / ET3-1)

Class: Amino-acid biosynthesis

Sub-pathway: 2-oxobutanoate from L-threonine
Step 1 of 1: L-threonine dehydratase biosynthetic IlvA, gene ilvA (SAB1946), UniProt Q2YUE8, EC 4.3.1.19
  L-threonine = 2-oxobutanoate + NH4(+) [RHEA:22108]
  Cofactors: pyridoxal 5'-phosphate
  Function: Catalyzes the anaerobic formation of alpha-ketobutyrate and ammonia from threonine in a two-step reaction. The first step involved a dehydration of threonine and a production of enamine intermediates (aminocrotonate), which tautomerizes to its imine form (iminobutyrate). Both intermediates are unstable and short-lived. The second step is the nonenzymatic hydrolysis of the enamine/imine intermediates to form 2-ketobutyrate and free ammonia. In the low water environment of the cell, the second step is accelerated by RidA (By similarity).

Sub-pathway: L-isoleucine from 2-oxobutanoate
Step 2 of 4: Ketol-acid reductoisomerase (NADP(+)), gene ilvC (SAB1941), UniProt Q2YUF3, EC 1.1.1.86
  (2R)-2,3-dihydroxy-3-methylbutanoate + NADP(+) = (2S)-2-acetolactate + NADPH + H(+) [RHEA:22068]
  (2R,3R)-2,3-dihydroxy-3-methylpentanoate + NADP(+) = (S)-2-ethyl-2-hydroxy-3-oxobutanoate + NADPH + H(+) [RHEA:13493]
  Cofactors: Mg(2+)
  Function: Involved in the biosynthesis of branched-chain amino acids (BCAA). Catalyzes an alkyl-migration followed by a ketol-acid reduction of (S)-2-acetolactate (S2AL) to yield (R)-2,3-dihydroxy-isovalerate. In the isomerase reaction, S2AL is rearranged via a Mg-dependent methyl migration to produce 3-hydroxy-3-methyl-2-ketobutyrate (HMKB). In the reductase reaction, this 2-ketoacid undergoes a metal-dependent reduction by NADPH to yield (R)-2,3-dihydroxy-isovalerate.
  Evidence for the pathway: by sequence model
Step 3 of 4: Dihydroxy-acid dehydratase, gene ilvD (SAB1938), UniProt Q2YUF6, EC 4.2.1.9
  (2R)-2,3-dihydroxy-3-methylbutanoate => 3-methyl-2-oxobutanoate + H2O [RHEA:24809]
  (2R,3R)-2,3-dihydroxy-3-methylpentanoate => (S)-3-methyl-2-oxopentanoate + H2O [RHEA:27694]
  Cofactors: [2Fe-2S] cluster, Mg(2+)
  Evidence for the pathway: by sequence model
